SLG1 (SGD:S000005534)
Organism: Saccharomyces cerevisiae S288C
Type: Gene Ontology causal activity model

Annotated activities:
- SLG1 acts in establishment of cell polarity [mutant phenotype: PMID 10508863]
- SLG1 acts in Rho protein signal transduction [mutant phenotype: PMID 10508863]
- SLG1 acts in actin cytoskeleton organization [mutant phenotype: PMID 10508863]
- SLG1 acts in positive regulation of endocytosis [mutant phenotype: PMID 14593073]
- SLG1 acts in fungal-type cell wall organization [mutant phenotype: PMID 10348843]
- SLG1 acts in pexophagy [mutant phenotype: PMID 20385774]
- SLG1 acts in response to heat [mutant phenotype: PMID 10508863]
- SLG1 acts in response to osmotic stress [genetic interaction: PMID 14871941]
- SLG1 has transmembrane signaling receptor activity [genetic interaction: PMID 10430578]
Other statements:
- SLG1 (located in cellular bud neck) [direct assay: PMID 17761172]
- SLG1 (located in endoplasmic reticulum) [high throughput direct assay: PMID 26928762]
- SLG1 (located in fungal-type vacuole) [high throughput direct assay: PMID 26928762]
- SLG1 (located in mating projection tip) [high throughput direct assay: PMID 19053807]
- SLG1 (located in plasma membrane (part of cellular bud neck)) [direct assay: PMID 20652590]
- SLG1 (located in plasma membrane (part of cellular bud)) [direct assay: PMID 20652590]
- SLG1 (located in plasma membrane) [direct assay: PMID 9391108]